Relations of Homo sapiens PPHLN1 in PhosphoSitePlus, through Pathway Commons

PPHLN1 has its phosphorylation controlled by AURKB [PMID 17287340, 18212344, 18220336, 19276368, 20068231, 21712546 and 13 more].